BioModels MODEL1204280012: Sarma2012 - Interaction topologies of MAPK cascade (M4_K1_USEQ_short_duration_signal)

Publication: PMID 22748295

Sarma2012 - Interaction topologies of MAPK cascade (M4_K1_USEQ_short_duration_signal)
The paper presents the various interaction topologies between the kinases and phosphatases of MAPK cascade. They are represented as M1, M2, M3 and M4. The kinases of the cascades are MKKK, MKK and MK, and Phos1, Phos2 and Phos3 are phosphatases of the system. All three kinases in a M1 type network have specific phosphatases Phos1, Phos2 and Phos3 for the dephosphorylation process. In a M2 type system, kinases MKKK and MKK are dephosphorylated by Phos1 and MK is dephosphorylated by Phos2. The architecture of system like M3 is such that MKKK gets dephosphorylated by Phos1, whereas Phos2 dephosphorylates both MKK and MK. Finally, the MAPK cascade exhibiting more complex design of interaction such as M4 is such that MKKK and MKK are dephosphorylated by Phos1 whereas MKK and MK are dephosphorylated by Phos2. In addition, as it is plausible that the kinases can sequester their respective phosphatases by binding to them, this is considered in the design of the systems (PSEQ-sequestrated system; USEQ-Unsequestrated system). The robustness of different interaction designs of the systems is checked, considering both MichaelisMenten type kinetics (K1) and elementary mass action kinetics (K2). In the living systems, the MAPK cascade transmit both short and long duration signals where short duration signals trigger proliferation and long duration signals trigger cell differentiation. These signal variants are considered to interpret the systems behaviour. It is also tested how the robustness and signal response behaviour of K2 models are affected when K2 assumes quasi steady state (QSS). The combinations of the above variants resulted in 40 models (MODEL1204280001-40). All these 40 models are available from BioModels Database .
Models that correspond to type M4 with mass-action kinetics K2, in four condition 1) USEQ [ MODEL1204280020 - M4_K2_USEQ], 2) PSEQ [ MODEL1204280024 - M4_K2_PSEQ], 3) QSS_USEQ [ MODEL1204280036 - M4_K2_QSS_USEQ] and 4) QSS_PSEQ [ MODEL1204280040 - M4_K2_QSS_PSEQ] are available from the curated branch. The remaining 36 models can be accessed from the non-curated branch.
This model [ MODEL1204280012 - M4_K1_USEQ_short_duration_signal] correspond to type M4 with MichaelisMenton type kinetics K1, in short_duration_signal and USEQ (Unsequestrated ) condition. This model can accessed from the non-curated branch of BioModels Database .
This model is described in the article:
Different designs of kinase-phosphatase interactions and phosphatase sequestration shapes the robustness and signal flow in the MAPK cascade.
Sarma U, Ghosh I.
BMC Syst Biol. 2012 Jul 2;6(1):82.
Abstract:
ABSTRACT:
BACKGROUND: The three layer mitogen activated protein kinase (MAPK) signaling cascade exhibits different designs of interactions between its kinases and phosphatases. While the sequential interactions between the three kinases of the cascade are tightly preserved, the phosphatases of the cascade, such as MKP3 and PP2A, exhibit relatively diverse interactions with their substrate kinases. Additionally, the kinases of the MAPK cascade can also sequester their phosphatases. Thus, each topologically distinct interaction design of kinases and phosphatases could exhibit unique signal processing characteristics, and the presence of phosphatase sequestration may lead to further fine tuning of the propagated signal. RESULTS:
We have built four models of the MAPK cascade, each model with identical kinase-kinase interactions but unique kinases-phosphatases interactions. Our simulations unravelled that MAPK cascade's robustness to external perturbations is a function of nature of interaction between its kinases and phosphatases. The cascade's output robustness was enhanced when phosphatases were sequestrated by their target kinases. We uncovered a novel implicit/hidden negative feedback loop from the phosphatase MKP3 to its upstream kinase Raf-1, in a cascade resembling the B cell MAPK cascade. Notably, strength of the feedback loop was reciprocal to the strength of phosphatases' sequestration and stronger sequestration abolished the feedback loop completely. An experimental method to verify the presence of the feedback loop is also proposed. We further showed, when the models were activated by transient signal, memory (total time taken by the cascade output to reach its unstimulated level after removal of signal) of a cascade was determined by the specific designs of interaction among its kinases and phosphatases. CONCLUSIONS:
Differences in interaction designs among the kinases and phosphatases can differentially shape the robustness and signal response behaviour of the MAPK cascade and phosphatase sequestration dramatically enhances the robustness to perturbations in each of the cascade. An implicit negative feedback loop was uncovered from our analysis and we found that strength of the negative feedback loop is reciprocally related to the strength of phosphatase sequestration. Duration of output phosphorylation in response to a transient signal was also found to be determined by the individual cascade's kinase-phosphatase interaction design.

Compartments: compartment (size 1); No Name (size 1)

Species
- MKKK [compartment]: symbol species_1; initial 300
- MKKK_P [compartment]: symbol species_2; initial 0
- MKK [compartment]: symbol species_3; initial 1200
- MKK_P [compartment]: symbol species_4; initial 0
- MKK_PP [compartment]: symbol species_5; initial 0
- MK [compartment]: symbol species_6; initial 1200
- MK_P [compartment]: symbol species_7; initial 0
- MK_PP [compartment]: symbol species_8; initial 0
- P1 [compartment]: symbol species_9; initial 100
- P2 [compartment]: symbol species_10; initial 200
- Sig [compartment]: symbol species_11; initial 10

Reactions
1. 1: MKKK [compartment] => MKKK_P [compartment]
   modifiers: Sig [compartment] (raises the rate), MKKK [compartment]
   rate = compartment_1 * function_4_1_1(k1, parameter_1, species_1, species_11)
   with k1 = 0.2
2. 2: MKKK_P [compartment] => MKKK [compartment]
   modifiers: MKKK [compartment], P1 [compartment] (raises the rate), MKK_PP [compartment] (lowers the rate), MKK_P [compartment] (lowers the rate), MKK [compartment], MKKK_P [compartment]
   rate = compartment_1 * function_4_2_1(k2a, parameter_11, parameter_2, parameter_5, parameter_6, species_1, species_2, species_3, species_4, species_5, species_9)
   with k2a = 0.01
3. 3: MKK [compartment] => MKK_P [compartment]
   modifiers: MKKK_P [compartment] (raises the rate), MKK_P [compartment], MKK [compartment]
   rate = compartment_1 * function_4_3_1(k3, parameter_3, parameter_4, species_2, species_3, species_4)
   with k3 = 0.1
4. 4: MKK_P [compartment] => MKK_PP [compartment]
   modifiers: MKKK_P [compartment] (raises the rate), MKK [compartment] (lowers the rate), MKK_P [compartment]
   rate = compartment_1 * function_4_4_1(k4, parameter_3, parameter_4, species_2, species_3, species_4)
   with k4 = 0.1
5. 5: MKK_PP [compartment] => MKK_P [compartment]
   modifiers: MKK_P [compartment], MK_P [compartment] (lowers the rate), MK_PP [compartment] (lowers the rate), P1 [compartment] (raises the rate), MKK [compartment], MK [compartment], MKKK [compartment], MKKK_P [compartment] (lowers the rate), P2 [compartment] (raises the rate), MKK_PP [compartment]
   rate = compartment_1 * function_4_5_1(k5a, k5b, parameter_10, parameter_11, parameter_12, parameter_13, parameter_14, parameter_2, parameter_5, parameter_6, parameter_9, species_1, species_10, species_2, species_3, species_4, species_5, species_6, species_7, species_8, species_9)
   with k5a = 0.1, k5b = 0.1
6. 6: MKK_P [compartment] => MKK [compartment]
   modifiers: P1 [compartment] (raises the rate), MKK_PP [compartment] (lowers the rate), MK_P [compartment] (lowers the rate), MK_PP [compartment] (lowers the rate), MKK [compartment], MK [compartment], MKKK [compartment], MKKK_P [compartment] (lowers the rate), P2 [compartment] (raises the rate), MKK_P [compartment]
   rate = compartment_1 * function_4_6_1(k6a, k6b, parameter_10, parameter_11, parameter_12, parameter_13, parameter_14, parameter_2, parameter_5, parameter_6, parameter_9, species_1, species_10, species_2, species_3, species_4, species_5, species_6, species_7, species_8, species_9)
   with k6a = 0.1, k6b = 0.1
7. 7: MK [compartment] => MK_P [compartment]
   modifiers: MKK_PP [compartment] (raises the rate), MK_P [compartment], MK [compartment]
   rate = compartment_1 * function_4_7_1(k7, parameter_7, parameter_8, species_5, species_6, species_7)
   with k7 = 0.1
8. 8: MK_P [compartment] => MK_PP [compartment]
   modifiers: MKK_PP [compartment] (raises the rate), MK [compartment] (lowers the rate), MK_P [compartment]
   rate = compartment_1 * function_4_8_1(k7, parameter_7, parameter_8, species_5, species_6, species_7)
   with k7 = 0.1
9. 9: MK_PP [compartment] => MK_P [compartment]
   modifiers: MKK_PP [compartment] (lowers the rate), MKK_P [compartment] (lowers the rate), MK_P [compartment], MKK [compartment], MK [compartment], P2 [compartment] (raises the rate), MK_PP [compartment]
   rate = compartment_1 * function_4_9_1(k9b, parameter_10, parameter_12, parameter_13, parameter_14, parameter_9, species_10, species_3, species_4, species_5, species_6, species_7, species_8)
   with k9b = 0.1
10. 10: MK_P [compartment] => MK [compartment]
   modifiers: MKK_PP [compartment] (lowers the rate), MKK_P [compartment] (lowers the rate), MK_PP [compartment] (lowers the rate), MKK [compartment], MK [compartment], P2 [compartment] (raises the rate), MK_P [compartment]
   rate = compartment_1 * function_4_10_1(k10b, parameter_10, parameter_12, parameter_13, parameter_14, parameter_9, species_10, species_3, species_4, species_5, species_6, species_7, species_8)
   with k10b = 0.1

Functions
- function_4_1_1(k1, parameter_1, species_1, species_11) = k1 * species_11 * species_1 / (parameter_1 + species_1)
- function_4_2_1(k2a, parameter_11, parameter_2, parameter_5, parameter_6, species_1, species_2, species_3, species_4, species_5, species_9) = k2a * species_2 * species_9 / parameter_2 / (1 + species_2 / parameter_2 + species_1 / parameter_11 + species_5 / parameter_5 + species_4 / parameter_6 + species_3 / parameter_11)
- function_4_3_1(k3, parameter_3, parameter_4, species_2, species_3, species_4) = k3 * species_2 * species_3 / parameter_3 / (1 + species_3 / parameter_3 + species_4 / parameter_4)
- function_4_4_1(k4, parameter_3, parameter_4, species_2, species_3, species_4) = k4 * species_2 * species_4 / parameter_4 / (1 + species_3 / parameter_3 + species_4 / parameter_4)
- function_4_5_1(k5a, k5b, parameter_10, parameter_11, parameter_12, parameter_13, parameter_14, parameter_2, parameter_5, parameter_6, parameter_9, species_1, species_10, species_2, species_3, species_4, species_5, species_6, species_7, species_8, species_9) = k5a * species_9 * species_5 / parameter_5 / (1 + species_2 / parameter_2 + species_1 / parameter_11 + species_5 / parameter_5 + species_4 / parameter_6 + species_3 / parameter_11) + k5b * species_10 * species_5 / parameter_13 / (1 + species_5 / parameter_13 + species_4 / parameter_14 + species_3 / parameter_12 + species_6 / parameter_12 + species_7 / parameter_10 + species_8 / parameter_9)
- function_4_6_1(k6a, k6b, parameter_10, parameter_11, parameter_12, parameter_13, parameter_14, parameter_2, parameter_5, parameter_6, parameter_9, species_1, species_10, species_2, species_3, species_4, species_5, species_6, species_7, species_8, species_9) = k6a * species_9 * species_4 / parameter_6 / (1 + species_2 / parameter_2 + species_1 / parameter_11 + species_5 / parameter_5 + species_4 / parameter_6 + species_3 / parameter_11) + k6b * species_10 * species_4 / parameter_14 / (1 + species_5 / parameter_13 + species_4 / parameter_14 + species_3 / parameter_12 + species_6 / parameter_12 + species_7 / parameter_10 + species_8 / parameter_9)
- function_4_7_1(k7, parameter_7, parameter_8, species_5, species_6, species_7) = k7 * species_5 * species_6 / parameter_7 / (1 + species_6 / parameter_7 + species_7 / parameter_8)
- function_4_8_1(k7, parameter_7, parameter_8, species_5, species_6, species_7) = k7 * species_5 * species_7 / parameter_8 / (1 + species_6 / parameter_7 + species_7 / parameter_8)
- function_4_9_1(k9b, parameter_10, parameter_12, parameter_13, parameter_14, parameter_9, species_10, species_3, species_4, species_5, species_6, species_7, species_8) = k9b * species_10 * species_8 / parameter_9 / (1 + species_5 / parameter_13 + species_4 / parameter_14 + species_3 / parameter_12 + species_6 / parameter_12 + species_7 / parameter_10 + species_8 / parameter_9)
- function_4_10_1(k10b, parameter_10, parameter_12, parameter_13, parameter_14, parameter_9, species_10, species_3, species_4, species_5, species_6, species_7, species_8) = k10b * species_10 * species_7 / parameter_10 / (1 + species_5 / parameter_13 + species_4 / parameter_14 + species_3 / parameter_12 + species_6 / parameter_12 + species_7 / parameter_10 + species_8 / parameter_9)

Parameters
parameter_1 (K1) = 30; parameter_2 (K2a) = 30; parameter_3 (K3) = 30; parameter_4 (K4) = 30; parameter_5 (K5a) = 30; parameter_6 (K6a) = 30; parameter_7 (K7) = 30; parameter_8 (K8) = 30; parameter_9 (K9b) = 30; parameter_10 (K10b) = 30; parameter_11 (Kse1) = 3e+51; parameter_12 (Kse2) = 3e+51
parameter_13 (K5b) = 30; parameter_14 (K6b) = 30

Events
- event_1: when time > 600, set species_11 = 0